MNXR145385: L amino acid ligase thr gln

Reaction: L-threonine (MNXM142) + L-glutamine (MNXM37) + ATP (MNXM3) = ADP (MNXM40333) + Thr Gln (MNXM732631) + phosphate (MNXM9)
Not balanced or not checked.
Compounds:
- L-threonine (MNXM142; chebi:57926), C4H9NO3, charge 0, SMILES C[C@@H](O)[C@H]([NH3+])C(=O)[O-]
- L-glutamine (MNXM37; chebi:58359), C5H10N2O3, charge 0, SMILES NC(=O)CC[C@H]([NH3+])C(=O)[O-]
- ATP (MNXM3; chebi:30616), C10H12N5O13P3, charge -4, SMILES NC1=NC=NC2=C1N=CN2[C@@H]1O[C@H](COP(=O)([O-])OP(=O)([O-])OP(=O)([O-])[O-])[C@@H](O)[C@H]1O
- ADP (MNXM40333; chebi:456216), C10H12N5O10P2, charge -3, SMILES NC1=NC=NC2=C1N=CN2[C@@H]1O[C@H](COP(=O)([O-])OP(=O)([O-])[O-])[C@@H](O)[C@H]1O
- Thr Gln (MNXM732631; biggM:thr_L_gln__L)
- phosphate (MNXM9; chebi:43474), HO4P, charge -2, SMILES [H]OP(=O)([O-])[O-]

The same reaction in each source database:
- BiGG LAAL38 (L amino acid ligase thr gln): ADP C10H12N5O10P2 + H+ + Phosphate + Thr Gln C9H17N3O5 = ATP C10H12N5O13P3 + L-Glutamine + L-Threonine
